morpholine
Homo sapiens, Comparative Toxicogenomics Database, MeSH C037574

Effects on cell and tissue processes:
- morpholine results in increased negative regulation of monooxygenase activity, in Microsomes, Liver (PMID 28726718)
- [morpholine results in increased negative regulation of monooxygenase activity] which results in decreased oxidation of Dextromethorphan, in Microsomes, Liver (PMID 28726718)
- [[morpholine results in increased negative regulation of monooxygenase activity] which results in decreased oxidation of Dextromethorphan] which results in decreased chemical synthesis of Dextrorphan, in Microsomes, Liver (PMID 28726718)
- [morpholine results in increased negative regulation of monooxygenase activity] which results in decreased oxidation of Mephenytoin, in Microsomes, Liver (PMID 28726718)
- [[morpholine results in increased negative regulation of monooxygenase activity] which results in decreased oxidation of Mephenytoin] which results in decreased chemical synthesis of 4-hydroxymephenytoin, in Microsomes, Liver (PMID 28726718)
- [morpholine results in increased negative regulation of monooxygenase activity] which results in decreased oxidation of Midazolam, in Microsomes, Liver (PMID 28726718)
- [[morpholine results in increased negative regulation of monooxygenase activity] which results in decreased oxidation of Midazolam] which results in decreased chemical synthesis of 1-hydroxymethylmidazolam, in Microsomes, Liver (PMID 28726718)
- [morpholine results in increased negative regulation of monooxygenase activity] which results in decreased oxidation of Testosterone, in Microsomes, Liver (PMID 28726718)
- [[morpholine results in increased negative regulation of monooxygenase activity] which results in decreased oxidation of Testosterone] which results in decreased chemical synthesis of 6 beta-hydroxytestosterone, in Microsomes, Liver (PMID 28726718)
- [morpholine results in increased negative regulation of monooxygenase activity] which results in decreased oxidation of Warfarin, in Microsomes, Liver (PMID 28726718)
- [[morpholine results in increased negative regulation of monooxygenase activity] which results in decreased oxidation of Warfarin] which results in decreased chemical synthesis of 7-hydroxywarfarin, in Microsomes, Liver (PMID 28726718)
- morpholine results in increased positive regulation of monooxygenase activity, in Microsomes, Liver (PMID 28726718)
- [morpholine results in increased positive regulation of monooxygenase activity] which results in increased oxidation of Tacrine, in Microsomes, Liver (PMID 28726718)
- [[morpholine results in increased positive regulation of monooxygenase activity] which results in increased oxidation of Tacrine] which results in increased chemical synthesis of velnacrine, in Microsomes, Liver (PMID 28726718)
